Regulon: ykoK regulon
Species: Clostridium botulinum A str. ATCC 3502
Database: RegPrecise 3
Biological process: Magnesium homeostasis
Effector: Magnesium ion, (Mg2+)
Regulator family: RF00380
Regulog: ykoK - Clostridiaceae
Regulator type: RNA regulatory element
Size: 3 genes in 2 operons
Method: comparative genomics reconstruction; positions are relative to the first gene's start codon

Regulated operons:
- mgtE. Element: AATAATGTACGTTAG... at -368 (score 149.1). Genes: mgtE (CBO0203): Magnesium transporter.
- CBO2870-mgtB. Element: AAATAAACCTCGGTA... at -231 (score 92.5). Genes: CBO2870: hypothetical protein; mgtB (CBO2869): Magnesium-translocating P-type ATPase (EC 3.6.3.2).
